2,3,3',4,4'-pentachlorobiphenyl
Pusa sibirica, Comparative Toxicogenomics Database, MeSH C067940

2,3,3',4,4'-pentachlorobiphenyl results in increased activity of protein:
- NR1I3 (PMID 19746742)
